A pathway in Homo sapiens.

Steps of the pathway:
- RTKs (GRB2:SOS2:SOS1 complex) is converted to (NRAS, HRAS, RRAS, KRAS)
- (NRAS, HRAS, RRAS, KRAS) leads to (MAP3K3, MAP3K1, MAP3K12, MAP3K2) (dashed line)
- (NRAS, HRAS, RRAS, KRAS) leads to (ARAF, BRAF, RAF1 {P at Thr491})
- (MAP3K3, MAP3K1, MAP3K12, MAP3K2) leads to (MAP2K1 {P at Ser222, P at Ser218}, MAP2K2 {P at Ser222, P at Ser226})
- (MAP3K3, MAP3K1, MAP3K12, MAP3K2) leads to MAP2K7
- (MAP3K3, MAP3K1, MAP3K12, MAP3K2) leads to MAP2K6
- (MAP2K1 {P at Ser222, P at Ser218}, MAP2K2 {P at Ser222, P at Ser226}) leads to (MAPK1 {P at Thr185, P at Tyr187}, MAPK3 {P at Thr202, P at Tyr204})
- (MAPK1 {P at Thr185, P at Tyr187}, MAPK3 {P at Thr202, P at Tyr204}) leads to (ELK1, MAP2, MBP)
- (ELK1, MAP2, MBP) leads to Growth and mitogenesis (dashed line)
- MAP2K7 leads to MAP2K4
- MAP2K4 leads to MAPK10
- MAPK10 leads to JUN
- JUN leads to [Apoptosis] (dashed line)
- MAP2K6 leads to (MAPK14, MAPK12)
- (MAPK14, MAPK12) leads to [Apoptosis] (dashed line)
- (ARAF, BRAF, RAF1 {P at Thr491}) leads to (MAP2K1 {P at Ser222, P at Ser218}, MAP2K2 {P at Ser222, P at Ser226})
- Gq leads to PLCB3
- PLCB3 leads to (NRAS, HRAS, RRAS, KRAS) (dashed line)
- Gb and Gg leads to (NRAS, HRAS, RRAS, KRAS) (dashed line)
- Gi leads to RapGAPII
- RASA3 leads to (NRAS, HRAS, RRAS, KRAS)
- (MAP2K4, MAP2K3) leads to (MAPK14, MAPK12)
- SIPA1 leads to Activated Rap1GAP (also taking part, side not shown in the drawing: GTP)
- Activated Rap1GAP inhibits (NRAS, HRAS, RRAS, KRAS)
- Activated Rap1GAP leads to SIPA1 + GDP

Also drawn, without a connecting line: MP1 (LAMTOR3)

Gene products (33): MAPK14, JUN, NRAS, MAP2K7, MAP3K3, MAP3K1, ELK1, MAP2, MAP2K4, HRAS, MAP3K12, MAPK10, MBP, MAPK12, MAP2K6, SIPA1, RASA3, RRAS, KRAS, MAP3K2, MAP2K3, PLCB3, GRB2, SOS2, SOS1, ARAF, BRAF, RAF1, MAP2K1, MAPK1, MAPK3, LAMTOR3, MAP2K2

Small molecules: GTP (CAS 2564-35-4), GDP (CAS 146-91-8)

This is the pathway: MAPK cascade
Homo sapiens pathway, WikiPathways WP422
Classified as: mitogen activated protein kinase signaling pathway

The MAPK cascades are central signaling pathways that regulate a wide variety of stimulated cellular processes, including proliferation, differentiation, apoptosis and stress response. Therefore, dysregulation, or improper functioning of these cascades, is involved in the induction and progression of diseases such as cancer, diabetes, autoimmune diseases, and developmental abnormalities.

Proteins on this pathway have targeted assays available via the CPTAC Assay Portal

Linked pathways: Apoptosis
Diagram labels: Stress activated pathway; p38 MAPK pathway; RTKs; Scaffold; Nucleus
Notes on components:
- SIPA1: not confirmed SwissProt ID - mu: SPA1 MOUSE
References:
- Plotnikov A et al. (2011) The MAPK cascades: signaling components, nuclear roles and mechanisms of nuclear translocation. Biochim Biophys Acta. PMID 21167873
- Orton RJ et al. (2008) Computational modelling reveals feedback redundancy within the epidermal growth factor receptor/extracellular-signal regulated kinase signalling pathway. IET Syst Biol. PMID 18681747